Excitatory Amino Acid Antagonists
Mus musculus, Comparative Toxicogenomics Database, MeSH D018691

Effects on cell and tissue processes:
- [Excitatory Amino Acid Antagonists co-treated with 6-Cyano-7-nitroquinoxaline-2,3-dione] results in increased skeletal muscle contraction, in Muscle, Skeletal (PMID 26260118)
